Pathway figure: Nonredundant Requirement for Multiple Histone Modifications for the Early Anaphase Release of the Mitotic Exit Regulator Cdc14 from Nucleolar Chromatin
Paper: Nonredundant Requirement for Multiple Histone Modifications for the Early Anaphase Release of the Mitotic Exit Regulator Cdc14 from Nucleolar Chromatin. William W. Hwang, et al. PLoS Genet. 2009 Aug;5(8):e1000588. PMC2716543, F7

Caption: This model proposes that the three known histone methylations present in S. cerevisiae function nonredundantly to change nucleolar chromatin structure and permit FEAR pathway signaling.
